L-leucine biosynthesis in Staphylococcus aureus (strain N315)

Class: Amino-acid biosynthesis

Sub-pathway: L-leucine from 3-methyl-2-oxobutanoate
Step 1 of 4: 2-isopropylmalate synthase, gene leuA (SA1862), UniProt P63477, EC 2.3.3.13
  3-methyl-2-oxobutanoate + acetyl-CoA + H2O = (2S)-2-isopropylmalate + CoA + H(+) [RHEA:21524]
  Cofactors: Mn(2+)
  Location: Cytoplasm
  Function: Catalyzes the condensation of the acetyl group of acetyl-CoA with 3-methyl-2-oxobutanoate (2-ketoisovalerate) to form 3-carboxy-3-hydroxy-4-methylpentanoate (2-isopropylmalate).
  Evidence for the pathway: by sequence model
Step 2 of 4: 3-isopropylmalate dehydratase large subunit, gene leuC (SA1864), UniProt P63436, EC 4.2.1.33
  (2R,3S)-3-isopropylmalate = (2S)-2-isopropylmalate [RHEA:32287]
  Cofactors: [4Fe-4S] cluster
  Evidence for the pathway: by sequence model
Step 2 of 4: 3-isopropylmalate dehydratase small subunit, gene leuD (SA1865), UniProt P65280, EC 4.2.1.33
  (2R,3S)-3-isopropylmalate = (2S)-2-isopropylmalate [RHEA:32287]
  Function: Catalyzes the isomerization between 2-isopropylmalate and 3-isopropylmalate, via the formation of 2-isopropylmaleate.
  Evidence for the pathway: by sequence model
Step 3 of 4: 3-isopropylmalate dehydrogenase, gene leuB (SA1863), UniProt P65101, EC 1.1.1.85
  (2R,3S)-3-isopropylmalate + NAD(+) = 4-methyl-2-oxopentanoate + CO2 + NADH [RHEA:32271]
  Cofactors: Mg(2+), Mn(2+)
  Location: Cytoplasm
  Function: Catalyzes the oxidation of 3-carboxy-2-hydroxy-4-methylpentanoate (3-isopropylmalate) to 3-carboxy-4-methyl-2-oxopentanoate. The product decarboxylates to 4-methyl-2 oxopentanoate.
  Evidence for the pathway: by sequence model
Step 4 of 4: Probable branched-chain-amino-acid aminotransferase, gene ilvE (SA0512), UniProt P99138, EC 2.6.1.42
  L-leucine + 2-oxoglutarate = 4-methyl-2-oxopentanoate + L-glutamate [RHEA:18321]
  L-isoleucine + 2-oxoglutarate = (S)-3-methyl-2-oxopentanoate + L-glutamate [RHEA:24801]
  L-valine + 2-oxoglutarate = 3-methyl-2-oxobutanoate + L-glutamate [RHEA:24813]
  Cofactors: pyridoxal 5'-phosphate
  Function: Acts on leucine, isoleucine and valine.
